3-methyl-1,3-butanediol (cpd35276) in ModelSEED biochemistry

formula C5H12O2, charge 0, mass 104.149; SMILES CC(C)(O)CCO; InChIKey XPFCZYUVICHKDS-UHFFFAOYSA-N

Synonyms: 3-methyl-butane-1,3-diol

MetaCyc CPD-19085

Formed in:
- NADPH + O2 + H+ + 2-methyl-2-butanol => H2O + NADP + 3-methyl-1,3-butanediol (rxn45637)
Consumed in:
- NAD + 3-methyl-1,3-butanediol <=> NADH + H+ + 3-hydroxy-3-methyl-butanal (rxn40636)